Pathway figure: Animal Models to Study Bile Acid Metabolism
Paper: Animal Models to Study Bile Acid Metabolism. Jianing Li, et al. Biochim Biophys Acta Mol Basis Dis. ;1865(5):895-911. PMC6242766, F2
Automatic matches of the figure's words to Homo sapiens gene names (unchecked): CYP27A1, CYP7B1, CYP8B1, TAM

Caption: Major pathways for bile acid synthesis and metabolism in humans and mice. (A) The classical pathway for bile acid synthesis begins with cholesterol 7α-hydroxylase (CYP7A1) and intermediates synthesized via this pathway are substrates for the sterol 12α-hydroxylase (CYP8B1), which generates CA. The alternative pathway begins with sterol 27-hydroxylase (CYP27A1) and generates predominantly CDCA. In mice, CDCA and UDCA undergo 6β-hydroxylation by the cytochrome P450, Cyp2c70 to generate αMCA and βMCA. (B) In humans, bile acids in the liver are conjugated (n-acyl-amidated) with glycine (G) or taurine (T), whereas mice use almost exclusively taurine. (C) Primary bile acids are biotransformed by the gut microbiota. These reactions include deconjugation, which is catalyzed by bile salt hydrolases (BSH), epimerization to change the orientation of the hydroxyl groups on the steroid nucleus of the bile acids, and 7-dehydroxylation. (D) After returning to the liver, conjugated DCA can be rehydroxylated at the C-7 position to regenerate conjugated CA. This reaction occurs in mice and other species but is apparently absent in humans. (E) Bile acids undergo Phase 1 and Phase 2 metabolism, including additional hydroxylation, sulfation (sulfonation), and glucuronidation. In humans, sulfation of bile acids such as LCA is a primary pathway for their detoxification, whereas in mice hydroxylation plays a dominant role. The locations of these additional modifications to the bile acid structure are indicated.
